Possible Homo sapiens genes, matched automatically to the figure's text: NFKB1, RELB, LTB
Possible Mus musculus genes, matched automatically to the figure's text: Nfkb1, Relb, Ltb

Caption: Two different NF-κB signaling pathways. The classic (canonical) pathway (left) is activated by a large number of agonists, such as TNF-α, IL-1, lipopolysaccharide, and T-cell receptors. The activation of this pathway depends on the inhibitor of the κB (IκB) kinase (IKK) complex (IKKα/β and NEMO), which phosphorylates IκBα (Ser32, 36) to induce rapid degradation. This pathway is essential for immune responses, inflammation, tumorigenesis, and cell survival. The alternative (noncanonical) pathway (right) is activated by a limited number of agonists, which are involved in secondary lymphoid organogenesis. This pathway requires NF-κB-inducing kinase (NIK) and IKKα. These kinases induce the slow processing of p100 to generate p52, resulting in the dimerization and activation of the p52/RelB heterodimer. The activation of NF-κB signaling stimulates osteoclastic bone resorption and suppresses bone formation.
Paper: Critical Roles of NF-κB Signaling Molecules in Bone Metabolism Revealed by Genetic Mutations in Osteopetrosis. Eijiro Jimi, et al. Int J Mol Sci. 2022 Jul;23(14):7995. PMC9322175, F2
Pathway figure: Critical Roles of NFKB Signaling Molecules in Bone Metabolism Revealed by Genetic Mutations in Osteopetrosis
